Target: ACVR1+ACVR2A
Organism: Homo sapiens
Identifier: complex of P27037_Q04771

Regulation collected from pathway and interaction resources:
1. BMP5 (Bone morphogenetic protein 5) activates ACVR1+ACVR2A [CellChatDB, CellPhoneDB, ICELLNET, KEGG-MEDICUS; PMID 26893264, 27481709]
2. BMP6 (Bone morphogenetic protein 6) activates ACVR1+ACVR2A [CellChatDB, CellPhoneDB, ICELLNET, KEGG-MEDICUS; PMID 26893264, 27481709]
3. BMP7 (Bone morphogenetic protein 7) activates ACVR1+ACVR2A [CellChatDB, CellPhoneDB, ICELLNET, KEGG-MEDICUS; PMID 26893264, 27481709]
4. BMP8A (Bone morphogenetic protein 8A) activates ACVR1+ACVR2A [CellChatDB, CellPhoneDB, ICELLNET, KEGG-MEDICUS; PMID 26893264, 27481709]
5. BMP8B (Bone morphogenetic protein 8B) activates ACVR1+ACVR2A [CellChatDB, ICELLNET, KEGG-MEDICUS; PMID 26893264, 27481709]
6. Signalling regulators without a cited paper, each inhibits ACVR1+ACVR2A: BAMBI [CellChatDB-cofactors]
7. Signalling regulators without a cited paper, each activates ACVR1+ACVR2A: BMP2, BMP4, GDF5, GDF6, GDF7 [KEGG-MEDICUS]
8. Signalling regulators without a cited paper, each acts on ACVR1+ACVR2A: INHA, INHA+INHBA, INHA+INHBB, INHBA+INHBB [CellPhoneDB]

Intercellular roles and location: cell surface, intracellular, plasma membrane, plasma membrane transmembrane, receptor, transmembrane